Sec14l4, SEC14-like 4 (S. cerevisiae) (Rattus norvegicus)

Lipid-related gene in the LIPID MAPS Proteome Database (LMP013571). Gene ID 498399. UniProt D3ZUU8.

Synonyms: RGD1565810;
Alternate names: SEC14-like protein 4;
Map Location: 14q21
Similarity: Contains CRAL-TRIO domain
GO function: transporter activity (IEA)
GO component: integral component of membrane (IEA); intracellular (IEA)
Domains: Cellular retinaldehyde binding/alpha-tocopherol transport; CRAL-TRIO domain; CRAL/TRIO, N-terminal domain; GOLD